MNXR156512: Lipopolysaccharide with a long O-antigenconsisting of 15 repeat unitsgroup O:40 export

Reaction: Extracellular lipopolysaccharide group O:40 with a long O antigen polysaccharide (MNXM1092126) [side 1] = Extracellular lipopolysaccharide group O:40 with a long O antigen polysaccharide (MNXM1092126) [side 2]
Mass and charge balanced. Transport between compartments.
Compounds:
- Extracellular lipopolysaccharide group O:40 with a long O antigen polysaccharide (MNXM1092126; biggM:LPS40__L)

The same reaction in each source database:
- BiGG EX_LPS40__L_e (Lipopolysaccharide with a long O-antigenconsisting of 15 repeat unitsgroup O:40 export): Extracellular lipopolysaccharide group O:40 with a long O antigen polysaccharide [model boundary] = Extracellular lipopolysaccharide group O:40 with a long O antigen polysaccharide [extracellular]
- BiGG LPS40TL (Lipopolysaccharide with long O-antigen consisting of 25 repeat units group O:40 lpt translocase via ATP binding cassette): Extracellular lipopolysaccharide group O:40 with a long O antigen polysaccharide [extracellular] = Extracellular lipopolysaccharide group O:40 with a long O antigen polysaccharide [periplasm]
